Reaction: H2O + 5,10-Methenyltetrahydrofolate + 5'-Phosphoribosylglycinamide <-> 5,6,7,8-Tetrahydrofolate + 5'-Phosphoribosyl-N-formylglycinamide (SABIO-RK)